Reaction: 13-cis-retinol (MNXM1363774) + Fatty-Acids (MNXM728578) = All-trans-Retinyl-Esters (MNXM491203) + H2O (WATER)
Not balanced or not checked.

The same reaction in each source database:
- ModelSEED: H2O + All-trans-Retinyl-Esters = H+ + 13-cis-Retinol + Fatty-Acids

Names: all-trans-retinyl ester 13-cis isomerohydrolase; RXN-12576.c; all-trans-retinyl ester acylhydrolase, 13-cis retinol forming
EC numbers: 3.1.1.90 (all-trans-retinyl ester 13-cis isomerohydrolase)
Source identifiers: ModelSEED rxn23013
MetaNetX MNXR176454
